# C-X-C motif chemokine 11 (gene CXCL11, UniProt O14625, HMDBP07644, locus 4q21.2); also called Beta-R1, H174, I-TAC, IP-9, Interferon gamma-inducible protein 9, Interferon-inducible T-cell alpha chemoattractant, Small-inducible cytokine B11

Organism: Homo sapiens
Location: Secreted
General function: Involved in chemokine activity
Specific function: Chemotactic for interleukin-activated T-cells but not unstimulated T-cells, neutrophils or monocytes. Induces calcium release in activated T-cells. Binds to CXCR3. May play an important role in CNS diseases which involve T-cell recruitment. May play a role in skin immune responses
Domains: IL8 (PF00048)

## Associated metabolites
Calcium

## Gene Ontology
Component: extracellular region
Function: cytokine activity; chemokine activity; binding; protein binding; receptor binding
Process: immune system process; immune response

## References
PMID 15489334, PMID 9625760, PMID 8798467, PMID 9370294, PMID 10233762, PMID 10386863, PMID 10395932, PMID 9730616, PMID 18645041, PMID 15273303